Left side:
- (9Z)-hexadecenoyl-CoA [palmitoleoyl-CoA(4−)]: CHEBI:61540; formula C37H60N7O17P3S, charge -4; SMILES CCCCCC/C=C\CCCCCCCC(=O)SCCNC(=O)CCNC(=O)[C@H](O)C(C)(C)COP(=O)([O-])OP(=O)([O-])OC[C@H]1O[C@@H](n2cnc3c(N)ncnc32)[C@H](O)[C@@H]1OP(=O)([O-])[O-]
- a 1-acyl-sn-glycero-3-phosphocholine [1-O-acyl-sn-glycero-3-phosphocholine]: CHEBI:58168; formula C9H19NO7PR, charge 0; SMILES [1*]C(=O)OC[C@@H](O)COP(=O)([O-])OCC[N+](C)(C)C
Right side:
- 1-acyl-2-(9Z)-hexadecenoyl-sn-glycero-3-phosphocholine [1-acyl-2-palmitoleoyl-sn-glycero-3-phosphocholine]: CHEBI:75240; formula C25H47NO8PR, charge 0; SMILES *C(=O)OC[C@H](COP(=O)([O-])OCC[N+](C)(C)C)OC(=O)CCCCCCC/C=C\CCCCCC
- CoA [coenzyme A(4−)]: CHEBI:57287; formula C21H32N7O16P3S, charge -4; SMILES CC(C)(COP(=O)([O-])OP(=O)([O-])OC[C@H]1O[C@@H](n2cnc3c(N)ncnc32)[C@H](O)[C@@H]1OP(=O)([O-])[O-])[C@@H](O)C(=O)NCCC(=O)NCCS
Reaction SMILES (left to right): CCCCCC/C=C\CCCCCCCC(=O)SCCNC(=O)CCNC(=O)[C@H](O)C(C)(C)COP(=O)([O-])OP(=O)([O-])OC[C@H]1O[C@@H](N2C=NC3=C2N=CN=C3N)[C@H](O)[C@@H]1OP(=O)([O-])[O-].[1*]C(=O)OC[C@@H](O)COP(=O)([O-])OCC[N+](C)(C)C>>*C(=O)OC[C@H](COP(=O)([O-])OCC[N+](C)(C)C)OC(=O)CCCCCCC/C=C\CCCCCC.CC(C)(COP(=O)([O-])OP(=O)([O-])OC[C@H]1O[C@@H](N2C=NC3=C2N=CN=C3N)[C@H](O)[C@@H]1OP(=O)([O-])[O-])[C@@H](O)C(=O)NCCC(=O)NCCS
Status: approved, chemically balanced.

Literature: PMID:19864461

These participants make up RHEA:37723: (9Z)-hexadecenoyl-CoA + a 1-acyl-sn-glycero-3-phosphocholine = 1-acyl-2-(9Z)-hexadecenoyl-sn-glycero-3-phosphocholine + CoA
General form of 1 reaction(s):
- (9Z)-hexadecenoyl-CoA + 1-hexadecanoyl-sn-glycero-3-phosphocholine = 1-hexadecanoyl-2-(9Z-hexadecenoyl)-sn-glycero-3-phosphocholine + CoA (RHEA:37207)
